Decrease, Calcium binding to Troponin C leads to Decrease, Cardiac contractility
Key event relationship 1757, AOP-Wiki
Upstream event: Decrease, Calcium binding to Troponin C
Downstream event: Decrease, Cardiac contractility

Part of:
- L-type calcium channel blockade leading to heart failure via decrease in cardiac contractility (AOP 261)